Pathway figure: Salvia miltiorrhiza in Breast Cancer Treatment: A Review of Its Phytochemistry, Derivatives, Nanoparticles, and Potential Mechanisms
Paper: Salvia miltiorrhiza in Breast Cancer Treatment: A Review of Its Phytochemistry, Derivatives, Nanoparticles, and Potential Mechanisms. Huan Zhao, et al. Front Pharmacol. 2022;13:872085. PMC9117704, F2
Candidate Homo sapiens genes, from OCR of the figure and alias matching: PTEN, STAT3, PCNA, BAX, BNIP3

Caption: Induction of apoptosis by bioactive constituents of S. miltiorrhiza. CPT induces apoptosis through GPER/PI3K/Akt and STAT3 activation, c-Myc and Bcl-2 inhibition, PARP and Caspase-3 cleavage, and CHOP-mediated endoplasmic reticulum stress. DHT induces apoptosis through inhibiting Bcl-xl, promoting cytochrome C release, activating Caspase-3, Caspase-7, and Caspase-9 cleavage. Tan I inhibits Bcl-2,increases Bax, and Caspase-3 expression. Tan IIA induces apoptosis by inhibiting p53, p-ERK, Bcl-2, and PI3K/Akt pathway and increasing Bax, Caspase-3, p-p38, p-JNK expression, and CHOP-related endoplasmic reticulum stress. Sal A inhibits Bcl-2 and p-Akt, promotes PTEN and Bax expression, and meanwhile induces Caspase-3, Caspase-9, and PARP cleavage. Sal B inhibits Bcl-2, Bcl-xl, Survivin, and p-ERK expression, promotes Caspase-3, Caspase-8, and Caspase-9 activation, while it inhibits glucosylceramide and GM3 synthase expression, inducing ceramide-mediated apoptosis in breast cancer cells. RA induces apoptosis through down-regulating BNIP3 and Bcl2/Bax ratio and up-regulating P53, and caspase-3 expression.
